Candidate Homo sapiens genes, from OCR of the figure and alias matching: STK4, MIR18A, LATS1

Caption: Expression of HPV oncoproteins in concert with changes to the host cell upregulates miR-18a expression, which directly targets the STK4 3’UTR to inhibit STK4 expression. Loss of STK4 correlates with inhibition of the Hippo pathway and activation of the YAP transcription factor, culminating in increased YAP-dependent transcription. Image was generated using BioRENDER.com.
Paper: MicroRNA-18a targeting of the STK4/MST1 tumour suppressor is necessary for transformation in HPV positive cervical cancer. Ethan L. Morgan, et al. PLoS Pathog. 2020 Jun;16(6):e1008624. PMC7326282, F8
Pathway figure: MicroRNA-18a targeting of the STK4/MST1 tumour suppressor is necessary for transformation in HPV positive cervical cancer
